Carbofuran
Carassius auratus, Comparative Toxicogenomics Database, MeSH D002235

Carbofuran results in decreased activity of protein:
- ACHE (PMID 11023689)
